MNXR189152: albendazole,NADPH:oxygen oxidoreductase (sulfoxide-forming)

Reaction: albendazole S-oxide (MNXM1103355) + NADP(+) (MNXM5) + H2O (WATER) = H(+) (MNXM1) + albendazole (MNXM3531) + O2 (MNXM735438) + NADPH (MNXM738702)
Mass and charge balanced.
Compounds:
- albendazole S-oxide (MNXM1103355; chebi:16959), C12H15N3O3S, charge 0, SMILES CCCS(=O)C1=CC=C2NC(NC(=O)OC)=NC2=C1
- NADP(+) (MNXM5; chebi:58349), C21H25N7O17P3, charge -3, SMILES NC(=O)C1=CC=C[N+]([C@@H]2O[C@H](COP(=O)([O-])OP(=O)([O-])OC[C@H]3O[C@@H](N4C=NC5=C4N=CN=C5N)[C@H](OP(=O)([O-])[O-])[C@@H]3O)[C@@H](O)[C@H]2O)=C1
- H2O (WATER; mnx:WATER), H2O, charge 0, SMILES [H]O[H]
- H(+) (MNXM1; mnx:PROTON), H, charge 1, SMILES [H+]
- albendazole (MNXM3531; chebi:16664), C12H15N3O2S, charge 0, SMILES CCCSC1=CC=C2NC(NC(=O)OC)=NC2=C1
- O2 (MNXM735438; chebi:15379), O2, charge 0, SMILES O=O
- NADPH (MNXM738702; chebi:57783), C21H26N7O17P3, charge -4, SMILES NC(=O)C1=CN([C@@H]2O[C@H](COP(=O)([O-])OP(=O)([O-])OC[C@H]3O[C@@H](N4C=NC5=C4N=CN=C5N)[C@H](OP(=O)([O-])[O-])[C@@H]3O)[C@@H](O)[C@H]2O)C=CC1
EC numbers: 1.14.13.32 (albendazole monooxygenase)

The same reaction in each source database:
- KEGG R03712 (albendazole,NADPH:oxygen oxidoreductase (sulfoxide-forming)): Albendazole + Oxygen + NADPH + H+ <=> Albendazole S-oxide + NADP+ + H2O
- MetaCyc ALBENDAZOLE-MONOOXYGENASE-RXN: albendazole + dioxygen + NADPH + H+ => albendazole S-oxide + H2O + NADP+
- Rhea 10796: albendazole + NADPH + O2 + H(+) = albendazole S-oxide + NADP(+) + H2O
- SABIO-RK 3475: H+ + NADPH + O2 + Albendazole = H2O + NADP+ + Albendazole S-oxide
- ModelSEED rxn02635 (albendazole,NADPH:oxygen oxidoreductase (sulfoxide-forming); R03712; albendazole monooxygenase; albendazole oxidase; albendazole sulfoxidase): NADPH + O2 + H+ + Albendazole = H2O + NADP + Albendazole S-oxide
